Vestigial-like family member 3 (VGLL3), a cofactor for TEAD transcription factors, promotes cancer cell proliferation by activating the Hippo pathway
Vestigial-like family member 3 (VGLL3), a cofactor for TEAD transcription factors, promotes cancer cell proliferation by activating the Hippo pathway. Naoto Hori, et al. J Biol Chem. 2020 Jun 26;295(26):8798-8807. PMC7324512, F6

Model of the roles of Hippo pathway in VGLL3-low or -high cells. A, Hippo pathway–mediated inactivation of YAP/TAZ represses cell proliferation through inhibition of TEAD-dependent gene expression (CTGF etc.) in VGLL3-low cells. B, Hippo pathway-mediated inactivation of YAP/TAZ facilitates association of VGLL3 with TEAD and then promotes cell proliferation through TEAD-dependent gene expression in VGLL3-high cells.

Candidate Homo sapiens genes, from OCR of the figure and alias matching: VGLL3, LATS1, LATS2, AMOTL2
